D-sorbitol degradation I

Organism: Arabidopsis thaliana
Source: AraCyc PMN 17

Reactions in order:
1. D-sorbitol + NAD+ => keto-D-fructose + NADH + H+ (EC 1.1.1.14; RXN-7644)
   enzyme: sorbitol dehydrogenase, encoded by AT5G51970
2. keto-D-fructose => β-D-fructofuranose (RXN-14515; spontaneous)
3. β-D-fructofuranose + ATP => H+ + β-D-fructofuranose 6-phosphate + ADP (EC 2.7.1.4; FRUCTOKINASE-RXN)
   enzyme: fructokinase, encoded by AT1G06020, AT1G47845, AT2G31390, AT5G51830, AT4G37840, AT3G59480, AT1G69200, AT3G20040, AT4G28706, AT1G06030, AT4G10260, AT1G66430, AT1G50390, AT3G54090, AT1G50460, AT1G47840
   enzyme: hexokinase, encoded by HXK1 (AT4G29130); evidence: PMID 10402427, 9014361, 16376570. Note: The Arabidopsis thaliana gene HXK1 was selected for its ability to complement the phenotype of the hxk1 hxk2 yeast double mutant, which completely lacks hexokinase (HXK) activity. The gene allowed the recombinant yeast strains to grown on media supplemented with fructose [PMID 9014361]. In spite of their ability to confer fructose utilization to the recombinant yeast, the enzyme encoded by this gene is unlikely to be a fructokinase as it is able to phosphorylate glucose (data not shown [PMID 9014361]). However, a later study showed that the enzyme was indeed able to catalyze the phosphorylation of both glucose and fructose [PMID 10402427], although the enzyme shows a definite preference for the former.

Genes (18): AT5G51970, AT1G06020, AT1G47845, AT2G31390, AT5G51830, HKL3, AT3G59480, FLN2, ATHXK4, AT4G28706, AT1G06030, AT4G10260, AT1G66430, AT1G50390, FLN1, HKL1, HXK1, HXK3

Identifier: PWY-4101
Pathway class: Sugar Alcohol Degradation
Linked pathways: β-D-fructofuranose 6-phosphate -> glycolysis I (from glucose 6-phosphate)
References: PMID 10963448

Summary:
Supporting evidence for this pathway in Arabidopsis thaliana col: Enzyme(s) that catalyzes one or more of the key reactions in this pathway were predicted in Arabidopsis thaliana col. Summary from MetaCyc: Of the ten existing hexitols (allitol, D-altritol, L-altritol, D-sorbitol, L-sorbitol, D-mannitol, L-mannitol, D-Iditol, L-iditol and galactitol) only three occur naturally - D-mannitol, D-sorbitol (also known as D-glucitol), and galactitol (owing to symmetry, D- and L-galactitol are identical). Each of these can be utilized by bacteria as a total source of carbon and energy. Sorbitol is one of several acyclic polyols or sugar alcohols found in higher plants. In Rosaceae plants, sorbitol is the main photoassimilate produced in the leaves from which it is translocated to sink tissues. Sorbitol synthesis shares a common hexose phosphate pool with sucrose synthesis, and it was recently shown in apple that synthesis pathways are not independent from one another as sucrose-phosphate synthase was shown to be inhibited by D-sorbitol 6-phosphate, an intermediate in sorbitol biosynthesis. D-sorbitol degradation is common in prokaryotes. For example, Bacillus subtilis can utilize it as a sole carbon source via the gut operon (glucitol-utilizing transporter), consisting of a transporter and an NAD+-dependent glucitol dehydrogenase [PMID 6402486, 12897001]. The pathway also occurs in plants, as translocated sorbitol is 'unloaded' in fruit tissues and eventually converted to fructose. In plants that use sorbitol as the main product of photosynthesis D-sorbitol dehydrogenase is a key enzyme, supplying carbon during fruit development.
